Propafenone
Rattus norvegicus, Comparative Toxicogenomics Database, MeSH D011405

Effects on cell and tissue processes:
- Propafenone results in decreased cellular metabolic process, in Hepatocytes, Cells, Cultured (PMID 35442037)
- Quinidine inhibits the reaction [Propafenone results in decreased cellular metabolic process], in Hepatocytes, Cells, Cultured (PMID 35442037)
- [Ketoconazole co-treated with Cimetidine co-treated with Propafenone co-treated with Fluoxetine] results in decreased xenobiotic metabolic process, in Microsomes, Liver (PMID 30545405)
- [[Ketoconazole co-treated with Cimetidine co-treated with Propafenone co-treated with Fluoxetine] results in decreased xenobiotic metabolic process] which results in decreased metabolism of ametryne, in Microsomes, Liver (PMID 30545405)
- [[Ketoconazole co-treated with Cimetidine co-treated with Propafenone co-treated with Fluoxetine] results in decreased xenobiotic metabolic process] which results in decreased metabolism of Atrazine, in Microsomes, Liver (PMID 30545405)
- [[Ketoconazole co-treated with Cimetidine co-treated with Propafenone co-treated with Fluoxetine] results in decreased xenobiotic metabolic process] which results in decreased metabolism of Simazine, in Microsomes, Liver (PMID 30545405)
- [[Ketoconazole co-treated with Cimetidine co-treated with Propafenone co-treated with Fluoxetine] results in decreased xenobiotic metabolic process] which results in decreased metabolism of terbutylazine, in Microsomes, Liver (PMID 30545405)
